# CEP68
Type: protein
Organism: Homo sapiens
Identifier: Q76N32
Protein name: Centrosomal protein of 68 kDa

Targets:
1. CEP68 up-regulates the activity of CDK5RAP2 by relocalization. PMID 25503564
2. CEP68 up-regulates the activity of PCNT by relocalization. PMID 25503564